A pathway in Zea mays.

Steps of the pathway (the order is not curated; it follows the arrows of the diagram):
1. [lycopene biosynthesis] leads to all-trans-lycopene
2. all-trans-lycopene leads to δ-carotene (catalysed by EC:5.5.1.18 (LCYE) (LCY-E))
3. all-trans-lycopene leads to γ-carotene (catalysed by EC:5.5.1.19 (LCYB))
4. δ-carotene leads to α-carotene (catalysed by EC:5.5.1.19 (LCYB))
5. α-carotene leads to zeinoxanthin (catalysed by EC:1.14.13.129 (CHYB) (CRTZ))
6. zeinoxanthin leads to lutein (catalysed by EC:1.14.99.45 (CHYE) (CYP97C1))
7. γ-carotene leads to β-carotene (catalysed by EC:5.5.1.19 (LCYB))
8. β-carotene leads to β-cryptoxanthin (catalysed by EC:1.14.13.129 (CHYB) (CRTZ))
9. β-cryptoxanthin leads to zeazanthin (catalysed by EC:1.14.13.129 (CHYB) (CRTZ))
10. zeazanthin leads to antheraxanthin (catalysed by EC:1.14.13.90 (ZEP))
11. zeazanthin leads to antheraxanthin (catalysed by EC:1.10.99.3 (VDE) (VDE1))
12. antheraxanthin leads to violaxanthin (catalysed by EC:1.14.13.90 (ZEP))
13. antheraxanthin leads to violaxanthin (catalysed by EC:1.10.99.3 (VDE) (VDE1))
14. violaxanthin leads to neoxanthin (catalysed by EC:5.3.99.9 (NSY))

Gene products (7): LCY-E, LCYB, CRTZ, CYP97C1, EC:1.14.13.90 (ZEP), NSY, VDE1

Small molecules: γ-carotene (CHEBI:27740), all-trans-lycopene (CHEBI:15948), δ-carotene (PubChem-compound 5281230), α-carotene (CHEBI:28425), zeinoxanthin (PubChem-compound 5281234), lutein (CHEBI:28838), β-carotene (CHEBI:17579), β-cryptoxanthin (CHEBI:10362), zeazanthin (CHEBI:27547), antheraxanthin (PubChem-compound 5281223), violaxanthin (PubChem-compound 448438), neoxanthin (PubChem-compound 5282217)

Pathway name: Carotenoid biosynthesis
Zea mays pathway, WikiPathways WP2205
Classified as: carotenoid biosynthetic pathway

Carotenoids pigments in plants are a family of secondary metabolites that participate in light harvesting. They are essential for photoprotection against excess light. carotenoids are also the precursors for the biosynthesis of plant hormones such as abscisic acid and strigolactones. The biosynthesis occurs in the plastid organelle of higher plants.

Linked pathways: lycopene biosynthesis
Diagram labels: High-light conditions; Low-light conditions
Notes on components:
- EC:1.10.99.3 (VDE) (VDE1): violaxanthin de-epoxidase
Literature for components:
- all-trans-lycopene: PMID 22645578, 22582030
References:
- Ruiz-Sola MÃ� et al. (2012) Carotenoid biosynthesis in Arabidopsis: a colorful pathway. Arabidopsis Book. PMID 22582030
- Wurtzel ET et al. (2012) Maize provitamin a carotenoids, current resources, and future metabolic engineering challenges. Front Plant Sci. PMID 22645578